Olfr837 (MGI:MGI:3030671)
Organism: Mus musculus
Type: Gene Ontology causal activity model

Annotated activities:
- Or7g22 acts causally upstream of or within sensory perception of smell [PMID 14611657]
- Or7g22 acts causally upstream of or within G protein-coupled receptor signaling pathway [PMID 14611657]
- Or7g22 has olfactory receptor activity [PMID 14611657]
Other statements:
- Or7g22 (located in membrane) [PMID 14611657]